Pathway figure: Oncogenic receptor tyrosine kinase pathway with its downstream signaling pathways and small molecule inhibitors targeting different proteins of the network
Paper: Emerging concepts in designing next-generation multifunctional nanomedicine for cancer treatment. Kasturee Chakraborty, et al. Biosci Rep. 2022 Jul 29;42(7):BSR20212051. PMC9272595, F8
Possible Homo sapiens genes, matched automatically to the figure's text: GRB2, MTOR, EGFR, AXL, ROS1
Possible Mus musculus genes, matched automatically to the figure's text: ras, Grb2, Mtor, Egfr, Axl, Ros1

Caption: Receptor tyrosine kinase (RTK) plays a significant role in cellular proliferation. MAPK and PI3K-AKT-mTOR pathways are two key downstream pathways of RTK. Targeting these pathways has remained a successful approach to cause the antitumor effect. Small molecule inhibitors have been widely used for targeting different components of such pathways. Several small molecule inhibitors targeting different proteins of RTK signaling pathways are depicted in this diagram.
